Relations of Saccharomyces cerevisiae 1,2-diacyl-sn-glycerol in KEGG, through Pathway Commons
The pairs below are inferred automatically from reactions and complexes. Any citations are for those, not for the pair itself.

1,2-diacyl-sn-glycerol is used to produce monoacylglycerol phosphate.
1,2-diacyl-sn-glycerol reacts with phospholipid.